SOST (sclerostin)
Signalling relations curated in SPIKE. Organism: Homo sapiens.

- Downstream: SOST inhibits (-) LRP5/6 by physical interaction [Li 2005, PMID 15778503] [Moester 2010, PMID 20473488]